Filgotinib: A Clinical Pharmacology Review
Filgotinib: A Clinical Pharmacology Review. Florence Namour, et al. Clin Pharmacokinet. 2022;61(6):819-832. PMC9249714, F1

Human metabolic pathway of filgotinib (data on file). CPCA cyclopropanecarboxylic acid
